2',7'-bis-(carboxypropyl)-5(6)-carboxyfluorescein
Homo sapiens, Comparative Toxicogenomics Database, MeSH C473073

Interactions in context:
- 3,3',4,5'-tetrahydroxystilbene inhibits the reaction [ABCC1 protein results in increased transport of 2',7'-bis-(carboxypropyl)-5(6)-carboxyfluorescein] (PMID 16827148)
- ABCC1 protein results in increased export of 2',7'-bis-(carboxypropyl)-5(6)-carboxyfluorescein (PMID 16101123)
- ABCC1 protein results in increased transport of 2',7'-bis-(carboxypropyl)-5(6)-carboxyfluorescein (PMID 16827148)
- alpha-viniferin inhibits the reaction [ABCC1 protein results in increased transport of 2',7'-bis-(carboxypropyl)-5(6)-carboxyfluorescein] (PMID 16827148)
- Benzbromarone inhibits the reaction [ABCC1 protein results in increased export of 2',7'-bis-(carboxypropyl)-5(6)-carboxyfluorescein] (PMID 16101123)
- Chenodeoxycholic Acid inhibits the reaction [ABCC1 protein results in increased export of 2',7'-bis-(carboxypropyl)-5(6)-carboxyfluorescein] (PMID 16101123)
- Cholic Acid inhibits the reaction [ABCC1 protein results in increased export of 2',7'-bis-(carboxypropyl)-5(6)-carboxyfluorescein] (PMID 16101123)
- Deoxycholic Acid inhibits the reaction [ABCC1 protein results in increased export of 2',7'-bis-(carboxypropyl)-5(6)-carboxyfluorescein] (PMID 16101123)
- epsilon-viniferin inhibits the reaction [ABCC1 protein results in increased transport of 2',7'-bis-(carboxypropyl)-5(6)-carboxyfluorescein] (PMID 16827148)
- Ethylmaleimide inhibits the reaction [ABCC1 protein results in increased export of 2',7'-bis-(carboxypropyl)-5(6)-carboxyfluorescein] (PMID 16101123)
- Glycocholic Acid inhibits the reaction [ABCC1 protein results in increased export of 2',7'-bis-(carboxypropyl)-5(6)-carboxyfluorescein] (PMID 16101123)
- Glycodeoxycholic Acid inhibits the reaction [ABCC1 protein results in increased export of 2',7'-bis-(carboxypropyl)-5(6)-carboxyfluorescein] (PMID 16101123)
- Indomethacin inhibits the reaction [ABCC1 protein results in increased export of 2',7'-bis-(carboxypropyl)-5(6)-carboxyfluorescein] (PMID 16101123)
- Lithocholic Acid inhibits the reaction [ABCC1 protein results in increased export of 2',7'-bis-(carboxypropyl)-5(6)-carboxyfluorescein] (PMID 16101123)
- Maleates analog promotes the reaction [ABCC1 protein results in increased secretion of 2',7'-bis-(carboxypropyl)-5(6)-carboxyfluorescein] (PMID 16364236)
- Phenothiazines analog promotes the reaction [ABCC1 protein results in increased secretion of 2',7'-bis-(carboxypropyl)-5(6)-carboxyfluorescein] (PMID 16364236)
- Probenecid inhibits the reaction [ABCC1 protein results in increased export of 2',7'-bis-(carboxypropyl)-5(6)-carboxyfluorescein] (PMID 16101123)
- Sodium Dodecyl Sulfate inhibits the reaction [ABCC1 protein results in increased export of 2',7'-bis-(carboxypropyl)-5(6)-carboxyfluorescein] (PMID 16101123)
- Sodium Fluoride inhibits the reaction [ABCC1 protein results in increased export of 2',7'-bis-(carboxypropyl)-5(6)-carboxyfluorescein] (PMID 16101123)
- sulfolithocholic acid inhibits the reaction [ABCC1 protein results in increased export of 2',7'-bis-(carboxypropyl)-5(6)-carboxyfluorescein] (PMID 16101123)
- Taurocholic Acid inhibits the reaction [ABCC1 protein results in increased export of 2',7'-bis-(carboxypropyl)-5(6)-carboxyfluorescein] (PMID 16101123)
- Taurodeoxycholic Acid inhibits the reaction [ABCC1 protein results in increased export of 2',7'-bis-(carboxypropyl)-5(6)-carboxyfluorescein] (PMID 16101123)
- Ursodeoxycholic Acid inhibits the reaction [ABCC1 protein results in increased export of 2',7'-bis-(carboxypropyl)-5(6)-carboxyfluorescein] (PMID 16101123)
- ursodoxicoltaurine inhibits the reaction [ABCC1 protein results in increased export of 2',7'-bis-(carboxypropyl)-5(6)-carboxyfluorescein] (PMID 16101123)
- Vanadates inhibits the reaction [ABCC1 protein results in increased export of 2',7'-bis-(carboxypropyl)-5(6)-carboxyfluorescein] (PMID 16101123)
- Verapamil inhibits the reaction [ABCC1 protein results in increased export of 2',7'-bis-(carboxypropyl)-5(6)-carboxyfluorescein] (PMID 16101123)
- verlukast inhibits the reaction [ABCC1 protein results in increased export of 2',7'-bis-(carboxypropyl)-5(6)-carboxyfluorescein] (PMID 16101123)
